Complex: Endoplasmic reticulum membrane complex, EMC8 variant
Organism: Mus musculus
Complex Portal accession: CPX-5882
Also called: ER membrane protein complex; EMC protein complex
Assembly: Heterononamer

Insertase complex required for the post-translational integration of tail-anchored proteins and co-translational insertion of some multi-pass membrane proteins into the endoplasmic reticulum membrane. The complex reduces the energetic cost of insertion by inducing a local thinning of the membrane by approximately 10A, thus decreasing the distance that a substrate's soluble lumenal domain must travel through the hydrophobic bilayer, and also by creating a positively charged patch in the bilayer.

Properties: The EMC extends approximately 200 x 70 x 100 A and has a membrane spanning region composed of twelve hydrophobic transmembrane helices, nine of which form the central ordered core; a basket-shaped hydrophobic vestibule cytosolic region anchored by Emc2 and 8; and an L-shaped lumenal region comprised of Emc1, 4, 7, and 10. The Emc2-8 vestibule can bind to a substrate's transmembrane domain and leads to a lumenally-sealed, lipid-exposed intramembrane groove formed by EMC1, 3, 5 and 6.

Gene Ontology: protein insertion into ER membrane by stop-transfer membrane-anchor sequence (GO:0045050); tail-anchored membrane protein insertion into ER membrane (GO:0071816); endoplasmic reticulum membrane (GO:0005789); membrane insertase activity (GO:0032977); ER membrane protein complex (GO:0072546)

Components:
Emc8 (ER membrane protein complex subunit 8, UniProt O70378), 1 copy
Emc10 (ER membrane protein complex subunit 10, UniProt Q3TAS6), 1 copy
Emc1 (ER membrane protein complex subunit 1, UniProt Q8C7X2), 1 copy
Mmgt1 (ER membrane protein complex subunit 5, UniProt Q8K273), 1 copy
Emc3 (ER membrane protein complex subunit 3, UniProt Q99KI3), 1 copy
Emc6 (ER membrane protein complex subunit 6, UniProt Q9CQW0), 1 copy
Emc2 (ER membrane protein complex subunit 2, UniProt Q9CRD2), 1 copy
Emc4 (ER membrane protein complex subunit 4, UniProt Q9CZX9), 1 copy
Emc7 (Endoplasmic reticulum membrane protein complex subunit 7, UniProt Q9EP72), 1 copy

Evidence: biological system reconstruction evidence based on orthology evidence used in manual assertion (ECO:0005544)
References: PMID 29242231, PMID 32459176, PMID 22119785, PMID 32439656